# argA

Organism: Escherichia coli K-12 MG1655
Source: RegulonDB 14.5
Location: 2949242-2950573, forward strand
Promoter sequences: the transcription start is the capital letter

Genes in order:
1. argA (b2818): N-acetylglutamate synthase

Transcription units:
- argA, from promoter argAp (sigma70), start -86 from argA, sequence gtcatctaataaacggtaaacattctttttatattcacggcattactgataaaaaagtcgCtctcgcataaaatttacact; repressed by ArgR-L-arginine. Weak evidence, PMID 32211022.
